Organism: Homo sapiens
Source: DGIdb, category

Members (240):
- ACTL6A, ADPRS, ALKBH1, ALKBH3, APEX1, APLF, ASF1A, ATR, ATRIP, ATRX, BACH1, BARD1, BCCIP, BLM, BOD1L1, BRCA1, BRIP1, BTG2, CDC14B, CDC5L, CDK1, CDK2, CDK7, CDK9, CENPS, CEP164, CGAS, CHAF1A, CHAF1B, CHD1L, CHEK1, CHRNA4, CINP, CLSPN, CSNK1E, CUL4A, DDB1, DDB2, DDX11, DMAP1, DOT1L, DYRK1B, EEPD1, EID3, EMSY, ENDOV, EP400, EPC2, ERCC1, ERCC3
- ERCC4, ETAA1, EXO1, EXOSC10, EYA2, EYA4, FAN1, FANCA, FANCC, FANCG, FANCL, FBH1, FBXO6, FBXW7, FEN1, FH, FMR1, FOXM1, FZR1, GADD45A, GTF2H1, GTF2H3, GTF2H4, HDAC10, HDGFL2, HELB, HERC2, HINFP, HLTF, HPF1, HSF1, HUS1, INIP, INO80, INO80B, INO80C, INO80D, INO80E, INTS3, JMY, KAT7, KIF22, KIN, KMT5B, KMT5C, LIG1, MACROH2A1, MBD4, MCRS1, MDC1
- MEN1, MGMT, MMS19, MNAT1, MORF4L2, MRE11, MRNIP, MSH2, MSH3, MSH6, MUS81, MUTYH, NABP1, NABP2, NFRKB, NME3, NONO, NOP53, NPM1, NSMCE3, NSMCE4A, NUDT1, OTUB1, PAGR1, PARK7, PARP1, PARP2, PARP4, PARPBP, PAXIP1, PDS5A, PDS5B, PIF1, PNKP, POLA1, POLB, POLD1, POLE2, POLH, POLI, POLK, POLQ, PSME4, PTTG1, PWWP3A, RAD1, RAD17, RAD18, RAD50, RAD51
- RAD51AP1, RAD51B, RAD51C, RAD51D, RAD54L, RAD9A, RAD9B, RBBP8, RBX1, RECQL, RECQL4, RECQL5, REXO4, RFC1, RFC2, RFC3, RFC4, RFC5, RIF1, RMI2, RNF113A, RPA1, RPA3, RPA4, RPS3, RRM1, RRM2B, RTEL1, RUVBL1, RUVBL2, SHLD1, SHLD2, SHLD3, SHPRH, SIRT7, SLX1B, SLX4, SMARCA5, SMARCAL1, SMC1A, SMC3, SMG1, SSRP1, STUB1, SUMO1, SUPT16H, TAOK1, TAOK3, TDP1, TEX15
- TFPT, TICRR, TIMELESS, TOP3A, TOP3B, TOPBP1, TREX1, TREX2, TRIM28, TRIP12, TRRAP, TTC5, TTF2, UBE2A, UBE2B, UBE2D3, UBE2T, UBE2W, UBQLN4, UBR5, UCHL5, UFL1, UPF1, USP1, USP28, USP3, USP45, USP51, UVRAG, VCP, WDHD1, WRAP53, XPA, XPC, XRCC2, XRCC3, ZBTB1, ZMPSTE24, ZNF668, ZRANB3

Category: DNA REPAIR